MNXR168565: reaction in the MetaNetX namespace

Reaction: a 1-acyl-sn-glycero-3-phosphoethanolamine (MNXM1107784) + a 1-acyl-sn-glycero-3-phosphocholine (MNXM1108002) = a 1,2-diacyl-sn-glycero-3-phosphoethanolamine (MNXM1108118) + sn-glycerol 3-phosphocholine (MNXM1369256)
Not balanced or not checked.
Compounds:
- a 1-acyl-sn-glycero-3-phosphoethanolamine (MNXM1107784; chebi:64381), C6H13NO7P*, charge 0, SMILES [*]C(=O)OC[C@@H](O)COP(=O)([O-])OCC[NH3+]
- a 1-acyl-sn-glycero-3-phosphocholine (MNXM1108002; chebi:58168), C9H19NO7P*, charge 0, SMILES [*]C(=O)OC[C@@H](O)COP(=O)([O-])OCC[N+](C)(C)C
- a 1,2-diacyl-sn-glycero-3-phosphoethanolamine (MNXM1108118; chebi:64612), C7H12NO8P*2, charge 0, SMILES [*]C(=O)OC[C@H](COP(=O)([O-])OCC[NH3+])OC([*])=O
- sn-glycerol 3-phosphocholine (MNXM1369256; chebi:16870), C8H20NO6P, charge 0, SMILES C[N+](C)(C)CCOP(=O)([O-])OC[C@H](O)CO

The same reaction in each source database:
- Rhea 44708: a 1-acyl-sn-glycero-3-phosphoethanolamine + a 1-acyl-sn-glycero-3-phosphocholine = sn-glycerol 3-phosphocholine + a 1,2-diacyl-sn-glycero-3-phosphoethanolamine
